fisetin
Homo sapiens, Comparative Toxicogenomics Database, MeSH C017875

Fisetin results in increased expression of protein:
- ATF6, ATF6B, CAPN1, CAPN2, CASP12, CASP4, CHEK1, CHEK2, DDIT3, HSPA5 (PMID 28181380)
- CDKN1A, FASLG, TP53 (PMID 21216935)
- BAX, MAP3K20 (PMID 31044527)
- HMOX1, NFE2L2 (PMID 16799064)
- CDH1 (PMID 30802432)

Fisetin results in decreased expression of protein:
- CD44, CTNNB1, NFKB1, PROM1, STAT3, VIM (PMID 30802432)
- BCL2, CCNA2, CDC25C, CDK1, CDK2 (PMID 28181380)
- BCL2L1, CCN2 (PMID 31044527)
- CCNB1 (PMID 21216935)
- ERBB3 (PMID 30431692)
- IL4 (PMID 16343431)

Fisetin results in increased activity of protein:
- CASP3, CASP8 (PMID 21964635)
- CASP9 (PMID 28181380)
- DIO2 (PMID 17327447)

Fisetin results in increased phosphorylation of protein:
- MAPK1, MAPK3 (PMID 21964635)
- LATS2 (PMID 31044527)

Fisetin results in increased localization of protein:
- AIFM1, ENDOG (PMID 28181380)

Fisetin results in decreased expression of mRNA:
- AR, KLK3 (PMID 18922931)

Fisetin affects the expression of protein:
- BAX, BID (PMID 28181380)

Fisetin results in increased cleavage of protein:
- BID (PMID 21216935)
- CASP3 (PMID 31044527)

Fisetin results in increased expression of mRNA:
- CYP1A1 (PMID 29584932)
- NR1I2 (PMID 29933105)

Fisetin results in decreased activity of protein:
- PARP1 (PMID 17884996)

Fisetin results in increased expression of protein alternative form:
- SREBF2 (PMID 23524313)

Fisetin affects the localization of protein:
- TP53 (PMID 21216935)

Interactions in context:
- fisetin inhibits the reaction [Oxygen deficiency results in increased phosphorylation of AKT1 protein] (PMID 20153296)
- fisetin inhibits the reaction [Dihydrotestosterone results in increased expression of AR protein] (PMID 18922931)
- fisetin inhibits the reaction [Metribolone results in increased folding of and results in increased stability of AR protein] (PMID 18922931)
- fisetin results in decreased stability of and results in decreased expression of AR protein (PMID 18922931)
- 1,2-bis(2-aminophenoxy)ethane-N,N,N',N'-tetraacetic acid inhibits the reaction [fisetin results in increased expression of ATF6 protein] (PMID 28181380)
- 1,2-bis(2-aminophenoxy)ethane-N,N,N',N'-tetraacetic acid inhibits the reaction [fisetin results in increased expression of ATF6B protein] (PMID 28181380)
- [Cisplatin co-treated with fisetin] results in increased expression of BAK1 protein (PMID 21216935)
- [fisetin co-treated with Paclitaxel] results in increased expression of BAX mRNA (PMID 26884726)
- pyrazolanthrone inhibits the reaction [fisetin results in increased expression of BAX protein] (PMID 31044527)
- [U 0126 co-treated with pyrazolanthrone] inhibits the reaction [fisetin results in increased expression of BAX protein] (PMID 31044527)
- U 0126 inhibits the reaction [fisetin results in increased expression of BAX protein] (PMID 31044527)
- [XMU-MP-1 co-treated with U 0126 co-treated with pyrazolanthrone] inhibits the reaction [fisetin results in increased expression of BAX protein] (PMID 31044527)
- XMU-MP-1 inhibits the reaction [fisetin results in increased expression of BAX protein] (PMID 31044527)
- [fisetin co-treated with Paclitaxel] results in increased expression of BCL2 mRNA (PMID 26884726)
- [pyrazolanthrone co-treated with U 0126] inhibits the reaction [fisetin results in decreased expression of BCL2L1 protein] (PMID 31044527)
- pyrazolanthrone inhibits the reaction [fisetin results in decreased expression of BCL2L1 protein] (PMID 31044527)
- U 0126 inhibits the reaction [fisetin results in decreased expression of BCL2L1 protein] (PMID 31044527)
- [XMU-MP-1 co-treated with pyrazolanthrone co-treated with U 0126] inhibits the reaction [fisetin results in decreased expression of BCL2L1 protein] (PMID 31044527)
- XMU-MP-1 inhibits the reaction [fisetin results in decreased expression of BCL2L1 protein] (PMID 31044527)
- [Cisplatin co-treated with fisetin] results in increased cleavage of BID protein (PMID 21216935)
- [Cisplatin co-treated with fisetin] results in decreased expression of BIRC5 protein (PMID 21216935)
- 1,2-bis(2-aminophenoxy)ethane-N,N,N',N'-tetraacetic acid inhibits the reaction [fisetin results in increased expression of CAPN1 protein] (PMID 28181380)
- 1,2-bis(2-aminophenoxy)ethane-N,N,N',N'-tetraacetic acid inhibits the reaction [fisetin results in increased expression of CAPN2 protein] (PMID 28181380)
- 1,2-bis(2-aminophenoxy)ethane-N,N,N',N'-tetraacetic acid inhibits the reaction [fisetin results in increased expression of CASP12 protein] (PMID 28181380)
- 1,2-bis(2-aminophenoxy)ethane-N,N,N',N'-tetraacetic acid inhibits the reaction [fisetin results in increased activity of CASP3 protein] (PMID 28181380)
- 2-(2-amino-3-methoxyphenyl)-4H-1-benzopyran-4-one inhibits the reaction [fisetin results in increased activity of CASP3 protein] (PMID 21964635)
- [Cisplatin co-treated with fisetin] results in increased cleavage of and results in increased activity of CASP3 protein (PMID 21216935)
- [fisetin co-treated with Paclitaxel] results in increased expression of CASP3 mRNA (PMID 26884726)
- fisetin inhibits the reaction [Silicon Dioxide results in increased expression of CASP3 mRNA] (PMID 22931364)
- pyrazolanthrone inhibits the reaction [fisetin results in increased cleavage of CASP3 protein] (PMID 31044527)
- [U 0126 co-treated with pyrazolanthrone] inhibits the reaction [fisetin results in increased cleavage of CASP3 protein] (PMID 31044527)
- U 0126 inhibits the reaction [fisetin results in increased cleavage of CASP3 protein] (PMID 31044527)
- [XMU-MP-1 co-treated with U 0126 co-treated with pyrazolanthrone] inhibits the reaction [fisetin results in increased cleavage of CASP3 protein] (PMID 31044527)
- XMU-MP-1 inhibits the reaction [fisetin results in increased cleavage of CASP3 protein] (PMID 31044527)
- 1,2-bis(2-aminophenoxy)ethane-N,N,N',N'-tetraacetic acid inhibits the reaction [fisetin results in increased expression of CASP4 protein] (PMID 28181380)
- [Cisplatin co-treated with fisetin] promotes the reaction [CASP9 protein results in increased cleavage of CASP7 protein] (PMID 21216935)
- fisetin promotes the reaction [CASP9 protein results in increased cleavage of CASP7 protein] (PMID 21216935)
- 2-(2-amino-3-methoxyphenyl)-4H-1-benzopyran-4-one inhibits the reaction [fisetin results in increased activity of CASP8 protein] (PMID 21964635)
- [Cisplatin co-treated with fisetin] results in increased cleavage of and results in increased activity of CASP8 protein (PMID 21216935)
- fisetin results in increased cleavage of and results in increased activity of CASP8 protein (PMID 21216935)
- [Cisplatin co-treated with fisetin] results in increased cleavage of and results in increased activity of CASP9 protein (PMID 21216935)
- fisetin results in increased cleavage of and results in increased activity of CASP9 protein (PMID 21216935)
- [pyrazolanthrone co-treated with U 0126] inhibits the reaction [fisetin results in decreased expression of CCN2 protein] (PMID 31044527)
- pyrazolanthrone inhibits the reaction [fisetin results in decreased expression of CCN2 protein] (PMID 31044527)
- U 0126 inhibits the reaction [fisetin results in decreased expression of CCN2 protein] (PMID 31044527)
- [XMU-MP-1 co-treated with pyrazolanthrone co-treated with U 0126] inhibits the reaction [fisetin results in decreased expression of CCN2 protein] (PMID 31044527)
- XMU-MP-1 inhibits the reaction [fisetin results in decreased expression of CCN2 protein] (PMID 31044527)
- [Cisplatin co-treated with fisetin] results in decreased expression of CCNB1 protein (PMID 21216935)
- fisetin inhibits the reaction [[Calcimycin co-treated with Tetradecanoylphorbol Acetate] results in increased expression of CD40 protein] (PMID 16601352)
- fisetin inhibits the reaction [Tobacco Smoke Pollution results in decreased expression of CDH1 protein] (PMID 31606474)
- fisetin inhibits the reaction [Tobacco Smoke Pollution results in increased phosphorylation of CDH1 protein] (PMID 31606474)
- fisetin inhibits the reaction [Tobacco Smoke Pollution results in increased expression of CDH2 protein] (PMID 31606474)
- [Cisplatin co-treated with fisetin] results in increased expression of CDKN1A protein (PMID 21216935)
- [fisetin co-treated with COMT protein] results in decreased activity of DNMT1 protein (PMID 16037419)
- fisetin inhibits the reaction [Tobacco Smoke Pollution results in increased expression of CTNNB1 protein] (PMID 31606474)
- fisetin inhibits the reaction [Lipopolysaccharides results in increased secretion of CXCL8 protein] (PMID 17884996)
- fisetin inhibits the reaction [Silicon Dioxide results in increased expression of CXCL8 mRNA] (PMID 22931364)
- fisetin inhibits the reaction [[Tetradecanoylphorbol Acetate co-treated with Calcimycin] results in increased expression of CXCL8 mRNA] (PMID 18958421)
- fisetin inhibits the reaction [[Tetradecanoylphorbol Acetate co-treated with Calcimycin] results in increased secretion of CXCL8 protein] (PMID 18958421)
- 1,2-bis(2-aminophenoxy)ethane-N,N,N',N'-tetraacetic acid inhibits the reaction [fisetin results in increased expression of DDIT3 protein] (PMID 28181380)
- fisetin inhibits the reaction [Tobacco Smoke Pollution results in increased expression of EGFR protein modified form] (PMID 31606474)
- [fisetin co-treated with 1,2-bis(2-aminophenoxy)ethane-N,N,N',N'-tetraacetic acid] results in decreased expression of EIF2AK3 protein (PMID 28181380)
- fisetin promotes the reaction [Oxygen deficiency promotes the reaction [HIF1A protein binds to EP300 protein]] (PMID 20153296)
- fisetin results in decreased phosphorylation of and results in increased degradation of ERBB2 protein (PMID 30431692)
- [Cisplatin co-treated with fisetin] results in increased expression of FASLG protein (PMID 21216935)
- fisetin results in increased expression of and affects the localization of FOS protein (PMID 31044527)
- fisetin inhibits the reaction [Tobacco Smoke Pollution results in increased expression of GSK3B protein modified form] (PMID 31606474)
- fisetin promotes the reaction [Oxygen deficiency results in increased expression of HIF1A protein] (PMID 20153296)
- 1,2-bis(2-aminophenoxy)ethane-N,N,N',N'-tetraacetic acid inhibits the reaction [fisetin results in increased expression of HSPA5 protein] (PMID 28181380)
- fisetin inhibits the reaction [[Calcimycin co-treated with phorbol-12-myristate] results in increased expression of IL13 protein] (PMID 12789233)
- fisetin inhibits the reaction [Calcimycin results in increased expression of IL13 mRNA] (PMID 12789233)
- fisetin inhibits the reaction [[Tetradecanoylphorbol Acetate co-treated with Calcimycin] results in increased expression of IL1B mRNA] (PMID 18958421)
- fisetin inhibits the reaction [[Tetradecanoylphorbol Acetate co-treated with Calcimycin] results in increased secretion of IL1B protein] (PMID 18958421)
- fisetin inhibits the reaction [[Calcimycin co-treated with phorbol-12-myristate] results in increased expression of IL4 protein] (PMID 12789233)
- fisetin inhibits the reaction [Calcimycin results in increased expression of IL4 mRNA] (PMID 12789233)
- fisetin inhibits the reaction [[Calcimycin co-treated with phorbol-12-myristate] results in increased expression of IL5 protein] (PMID 12789233)
- fisetin inhibits the reaction [Calcimycin results in increased expression of IL5 mRNA] (PMID 12789233)
- fisetin inhibits the reaction [Silicon Dioxide results in increased expression of IL6 mRNA] (PMID 22931364)
- fisetin inhibits the reaction [[Tetradecanoylphorbol Acetate co-treated with Calcimycin] results in increased expression of IL6 mRNA] (PMID 18958421)
- fisetin inhibits the reaction [[Tetradecanoylphorbol Acetate co-treated with Calcimycin] results in increased secretion of IL6 protein] (PMID 18958421)
- fisetin results in increased phosphorylation of and affects the localization of JUN protein (PMID 31044527)
- fisetin inhibits the reaction [Dihydrotestosterone results in increased expression of KLK3 protein] (PMID 18922931)
- fisetin results in decreased expression of and results in decreased secretion of KLK3 protein (PMID 18922931)
- fisetin inhibits the reaction [Tobacco Smoke Pollution results in increased phosphorylation of MAPK1 protein] (PMID 31606474)
- fisetin inhibits the reaction [Tobacco Smoke Pollution results in increased phosphorylation of MAPK3 protein] (PMID 31606474)
- fisetin inhibits the reaction [Tobacco Smoke Pollution results in increased expression of and results in increased activity of MMP2 protein] (PMID 31606474)
- fisetin inhibits the reaction [Silicon Dioxide results in increased expression of MMP9 mRNA] (PMID 22931364)
- fisetin inhibits the reaction [Tobacco Smoke Pollution results in increased expression of and results in increased activity of MMP9 protein] (PMID 31606474)
- fisetin inhibits the reaction [Calcimycin results in increased activity of NFATC2 protein] (PMID 12789233)
- fisetin inhibits the reaction [[Tetradecanoylphorbol Acetate co-treated with Calcimycin] affects the localization of and results in increased activity of RELA protein] (PMID 18958421)
- [fisetin co-treated with Oxygen deficiency] results in decreased expression of SLC2A3 mRNA (PMID 20153296)
- fisetin inhibits the reaction [Oxygen deficiency results in increased phosphorylation of STAT3 protein] (PMID 20153296)
- fisetin inhibits the reaction [[Tetradecanoylphorbol Acetate co-treated with Calcimycin] results in increased expression of TNF mRNA] (PMID 18958421)
- fisetin inhibits the reaction [[Tetradecanoylphorbol Acetate co-treated with Calcimycin] results in increased secretion of TNF protein] (PMID 18958421)
- [Cisplatin co-treated with fisetin] affects the localization of TP53 protein (PMID 21216935)
- [Cisplatin co-treated with fisetin] results in increased expression of TP53 protein (PMID 21216935)
- [Cisplatin co-treated with fisetin] results in increased phosphorylation of TP53 protein (PMID 21216935)
- fisetin inhibits the reaction [Silicon Dioxide results in increased expression of TP53 mRNA] (PMID 22931364)
- SB 203580 inhibits the reaction [[Cisplatin co-treated with fisetin] results in increased phosphorylation of TP53 protein] (PMID 21216935)
- UGT1A1 protein results in increased glucuronidation of fisetin (PMID 14557274)
- UGT1A10 protein results in increased glucuronidation of fisetin (PMID 14557274)
- UGT1A7 protein results in increased glucuronidation of fisetin (PMID 14557274)
- UGT1A8 protein results in increased glucuronidation of fisetin (PMID 14557274)
- UGT1A9 protein results in increased glucuronidation of fisetin (PMID 14557274)
- fisetin inhibits the reaction [Oxygen deficiency results in increased expression of VEGFA mRNA] (PMID 20153296)
- fisetin inhibits the reaction [Oxygen deficiency results in increased secretion of VEGFA protein] (PMID 20153296)
- fisetin promotes the reaction [Oxygen deficiency results in increased expression of and results in increased localization of VEGFA protein] (PMID 20153296)
- fisetin inhibits the reaction [Tobacco Smoke Pollution results in increased expression of VIM protein] (PMID 31606474)
- fisetin results in increased phosphorylation of and affects the localization of YAP1 protein (PMID 31044527)

Effects on cell and tissue processes:
- fisetin inhibits the reaction [Tobacco Smoke Pollution results in increased activation of protein kinase B activity], in A549 Cells (PMID 31606474)
- fisetin inhibits the reaction [Tobacco Smoke Pollution results in increased activation of protein kinase B activity], in Bronchioles, Epithelial Cells (PMID 31606474)
- fisetin results in increased apoptotic DNA fragmentation, in Tongue, Cell Line, Tumor (PMID 28181380)
- [bafilomycin A1 co-treated with fisetin] results in increased apoptotic process, in Lung, Cell Line, Tumor (PMID 26884726)
- fisetin promotes the reaction [Luteolin results in increased apoptotic process], in Blood, Cell Line, Tumor (PMID 27489195)
- fisetin results in increased apoptotic process, in Blood, Cell Line, Tumor (PMID 27489195)
- fisetin results in increased apoptotic process, in Bone and Bones, Cell Line, Tumor (PMID 31044527)
- MAP3K20 protein affects the reaction [fisetin results in increased apoptotic process], in Bone and Bones, Cell Line, Tumor (PMID 31044527)
- MAPK8 protein affects the reaction [fisetin results in increased apoptotic process], in Bone and Bones, Cell Line, Tumor (PMID 31044527)
- XMU-MP-1 inhibits the reaction [fisetin results in increased apoptotic process], in Bone and Bones, Cell Line, Tumor (PMID 31044527)
- [fisetin co-treated with Paclitaxel] results in increased autophagic cell death, in Lung, Cell Line, Tumor (PMID 26884726)
- fisetin results in increased autophagy, in Lung, Cell Line, Tumor (PMID 26884726)
- 1,2-bis(2-aminophenoxy)ethane-N,N,N',N'-tetraacetic acid inhibits the reaction [fisetin results in increased cell death], in Tongue, Cell Line, Tumor (PMID 28181380)
- Acetylcysteine inhibits the reaction [fisetin results in increased cell death], in Tongue, Cell Line, Tumor (PMID 28181380)
- Arsenic Trioxide promotes the reaction [fisetin results in increased cell death], in Lung, Cell Line, Tumor (PMID 26884726)
- bafilomycin A1 inhibits the reaction [fisetin promotes the reaction [Paclitaxel results in increased cell death]], in Lung, Cell Line, Tumor (PMID 26884726)
- bafilomycin A1 inhibits the reaction [Paclitaxel promotes the reaction [fisetin results in increased cell death]], in Lung, Cell Line, Tumor (PMID 26884726)
- bafilomycin A1 promotes the reaction [fisetin results in increased cell death], in Lung, Cell Line, Tumor (PMID 26884726)
- Cyclosporine inhibits the reaction [fisetin results in increased cell death], in Tongue, Cell Line, Tumor (PMID 28181380)
- [fisetin co-treated with sodium arsenite] results in increased cell death, in Keratinocytes, Cell Line, Transformed (PMID 29049844)
- fisetin promotes the reaction [Arsenic Trioxide results in increased cell death], in Lung, Cell Line, Tumor (PMID 26884726)
- fisetin promotes the reaction [Paclitaxel results in increased cell death], in Colon, Cell Line, Tumor (PMID 26884726)
- fisetin promotes the reaction [Paclitaxel results in increased cell death], in Lung, Cell Line, Tumor (PMID 26884726)
- fisetin results in increased cell death, in Colon, Cell Line, Tumor (PMID 26884726)
- fisetin results in increased cell death, in Lung, Cell Line, Tumor (PMID 26884726, 30802432)
- fisetin results in increased cell death, in Tongue, Cell Line, Tumor (PMID 28181380)
- [fisetin results in increased susceptibility to Erlotinib Hydrochloride] which results in increased cell death, in Lung, Cell Line, Tumor (PMID 30802432)
- Paclitaxel promotes the reaction [fisetin results in increased cell death], in Colon, Cell Line, Tumor (PMID 26884726)
- Paclitaxel promotes the reaction [fisetin results in increased cell death], in Lung, Cell Line, Tumor (PMID 26884726)
- fisetin affects the reaction [sodium arsenite affects cell growth], in Keratinocytes, Cell Line, Transformed (PMID 29049844)
- fisetin results in decreased cell growth, in Keratinocytes, Cell Line, Transformed (PMID 29049844)
- fisetin inhibits the reaction [sodium arsenite results in increased cell population proliferation], in Keratinocytes, Cell Line, Transformed (PMID 29049844)
- fisetin promotes the reaction [Luteolin results in decreased cell population proliferation], in Blood, Cell Line, Tumor (PMID 27489195)
- fisetin results in decreased cell population proliferation, in Blood, Cell Line, Tumor (PMID 27489195)
- fisetin results in decreased cell population proliferation, in Keratinocytes, Cell Line, Transformed (PMID 29049844)
- fisetin results in decreased cell population proliferation, in A549 Cells (PMID 30802432)
- fisetin results in decreased cell population proliferation, in Lung, Cell Line, Tumor (PMID 30802432)
- fisetin results in decreased cellular metabolic process, in Bone and Bones, Cell Line, Tumor (PMID 31044527)
- fisetin promotes the reaction [Paclitaxel affects chromosome segregation], in Lung, Cell Line, Tumor (PMID 26884726)
- fisetin promotes the reaction [Paclitaxel affects cytokinesis], in Lung, Cell Line, Tumor (PMID 26884726)
- fisetin affects the reaction [sodium arsenite affects mitotic cell cycle], in Keratinocytes, Cell Line, Transformed (PMID 29049844)
- fisetin results in increased negative regulation of cell population proliferation, in Mammary Glands, Human, Cell Line, Tumor (PMID 30431692)
- fisetin results in increased negative regulation of mitotic cell cycle, in Tongue, Cell Line, Tumor (PMID 28181380)
- fisetin results in increased negative regulation of phosphatidylinositol 3-kinase signaling, in Mammary Glands, Human, Cell Line, Tumor (PMID 30431692)
- fisetin results in increased negative regulation of protein kinase B signaling, in Mammary Glands, Human, Cell Line, Tumor (PMID 30431692)
- fisetin results in increased positive regulation of apoptotic process, in Mammary Glands, Human, Cell Line, Tumor (PMID 30431692)
- fisetin results in increased positive regulation of cell death, in HL-60 Cells (PMID 16158945)
- fisetin results in increased positive regulation of cell death, in Mouth, Epithelial Cells, Cell Line, Tumor (PMID 16158945)
- fisetin results in increased positive regulation of cell death, in Submandibular Gland, Cell Line, Tumor (PMID 16158945)
- fisetin results in increased positive regulation of cell death, in Gingiva, Fibroblasts, Cells, Cultured (PMID 16158945)
- fisetin results in increased positive regulation of cell death, in Dental Pulp, Cells, Cultured (PMID 16158945)
- fisetin results in increased positive regulation of cell death, in Periodontal Ligament, Fibroblasts, Cells, Cultured (PMID 16158945)
- fisetin inhibits the reaction [Tobacco Smoke Pollution results in increased positive regulation of cell migration], in Bronchioles, Epithelial Cells (PMID 31606474)
- fisetin inhibits the reaction [Tobacco Smoke Pollution results in increased positive regulation of cell migration], in A549 Cells (PMID 31606474)
- fisetin inhibits the reaction [Tobacco Smoke Pollution results in increased positive regulation of cytolysis], in A549 Cells (PMID 31606474)
- fisetin inhibits the reaction [Tobacco Smoke Pollution results in increased positive regulation of cytolysis], in Bronchioles, Epithelial Cells (PMID 31606474)
- fisetin inhibits the reaction [Tobacco Smoke Pollution results in increased positive regulation of epithelial to mesenchymal transition], in A549 Cells (PMID 31606474)
- fisetin inhibits the reaction [Tobacco Smoke Pollution results in increased positive regulation of epithelial to mesenchymal transition], in Bronchioles, Epithelial Cells (PMID 31606474)
- fisetin inhibits the reaction [Tobacco Smoke Pollution results in increased positive regulation of ERK1 and ERK2 cascade], in Bronchioles, Epithelial Cells (PMID 31606474)
- fisetin results in increased protein export from nucleus, in Bone and Bones, Cell Line, Tumor (PMID 31044527)
- [fisetin results in increased protein export from nucleus] which results in increased transport of YAP1 protein, in Bone and Bones, Cell Line, Tumor (PMID 31044527)
- fisetin results in increased reactive oxygen species biosynthetic process, in Tongue, Cell Line, Tumor (PMID 28181380)
- 1,2-bis(2-aminophenoxy)ethane-N,N,N',N'-tetraacetic acid inhibits the reaction [fisetin affects regulation of mitochondrial membrane potential], in Tongue, Cell Line, Tumor (PMID 28181380)
- fisetin affects regulation of mitochondrial membrane potential, in Tongue, Cell Line, Tumor (PMID 28181380)
- fisetin results in increased release of cytochrome c from mitochondria, in Tongue, Cell Line, Tumor (PMID 28181380)
- fisetin results in decreased stem cell fate specification, in Lung, Cell Line, Tumor (PMID 30802432)
- fisetin results in decreased wound healing, spreading of cells, in A549 Cells (PMID 30802432)
- fisetin results in decreased wound healing, spreading of cells, in Lung, Cell Line, Tumor (PMID 30802432)
